MNXR131847: unspecific monooxygenase

Reaction: diclofenac + H(+) + O2 + NADPH = 4'-hydroxydiclofenac + NADP(+) + H2O
Mass and charge balanced.
Compounds:
- diclofenac (MNXM155315; chebi:47381), C14H11Cl2NO2, charge 0, SMILES O=C(O)CC1=CC=CC=C1NC1=C(Cl)C=CC=C1Cl
- H(+) (MNXM1; mnx:PROTON), H, charge 1, SMILES [H+]
- O2 (MNXM735438; chebi:15379), O2, charge 0, SMILES O=O
- NADPH (MNXM738702; chebi:57783), C21H26N7O17P3, charge -4, SMILES NC(=O)C1=CN([C@@H]2O[C@H](COP(=O)([O-])OP(=O)([O-])OC[C@H]3O[C@@H](N4C=NC5=C4N=CN=C5N)[C@H](OP(=O)([O-])[O-])[C@@H]3O)[C@@H](O)[C@H]2O)C=CC1
- 4'-hydroxydiclofenac (MNXM37021; chebi:59613), C14H11Cl2NO3, charge 0, SMILES O=C(O)CC1=CC=CC=C1NC1=C(Cl)C=C(O)C=C1Cl
- NADP(+) (MNXM5; chebi:58349), C21H25N7O17P3, charge -3, SMILES NC(=O)C1=CC=C[N+]([C@@H]2O[C@H](COP(=O)([O-])OP(=O)([O-])OC[C@H]3O[C@@H](N4C=NC5=C4N=CN=C5N)[C@H](OP(=O)([O-])[O-])[C@@H]3O)[C@@H](O)[C@H]2O)=C1
- H2O (WATER; mnx:WATER), H2O, charge 0, SMILES [H]O[H]
EC numbers: 1.14.14; 1.14.14.1 (unspecific monooxygenase); 1.14.14.25 (cholesterol 24-hydroxylase)

The same reaction in each source database:
- SABIO-RK 13210: H+ + NADPH + O2 + Diclofenac = H2O + NADP+ + 4'-Hydroxydiclofenac
